MNXR161161: Phospholipid: diacylglycerol acyltransferase (20:5(5Z,8Z,11Z,14Z,17Z)/20:5(5Z,8Z,11Z,14Z,17Z)/18:2(9Z,12Z))

Reaction: 1,2-Diacyl-sn-glycerol(20:5(5Z,8Z,11Z,14Z,17Z)/20:5(5Z,8Z,11Z,14Z,17Z)) (MNXM1091561) + Phosphatidylethanolamine(20:5(5Z,8Z,11Z,14Z,17Z)/18:2(9Z,12Z)) (MNXM1093904) = 1-20:5(5Z,8Z,11Z,14Z,17Z)-2-lysophosphatidylethanolamine (MNXM1091657) + Triacylglycerol (20:5(5Z,8Z,11Z,14Z,17Z)/20:5(5Z,8Z,11Z,14Z,17Z)/18:2(9Z,12Z)) (MNXM1094229)
Not balanced or not checked.

The same reaction in each source database:
- BiGG PLDAGAT_EPA_EPA_LNA_PE_15_c (Phospholipid: diacylglycerol acyltransferase (20:5(5Z,8Z,11Z,14Z,17Z)/20:5(5Z,8Z,11Z,14Z,17Z)/18:2(9Z,12Z))): 1-20:5(5Z,8Z,11Z,14Z,17Z)-2-lysophosphatidylethanolamine + Triacylglycerol (20:5(5Z,8Z,11Z,14Z,17Z)/20:5(5Z,8Z,11Z,14Z,17Z)/18:2(9Z,12Z)) = 1,2-Diacyl-sn-glycerol(20:5(5Z,8Z,11Z,14Z,17Z)/20:5(5Z,8Z,11Z,14Z,17Z)) + Phosphatidylethanolamine(20:5(5Z,8Z,11Z,14Z,17Z)/18:2(9Z,12Z))
